Regulon: HexR regulon
Species: Citrobacter koseri ATCC BAA-895
Database: RegPrecise 3
Biological process: Central carbohydrate metabolism
Effector: 2-keto-3-deoxy-6-phosphogluconate
Regulator family: RpiR
Regulator locus tag: CKO_01111
Regulog: HexR - Enterobacteriales
Regulator type: Transcription factor
Regulation mode: repressor
Size: 4 genes in 4 operons
Method: comparative genomics reconstruction; positions are relative to the first gene's start codon

Regulated operons:
Operon zwf
  Site: TTGTAATAAAATTACAA at -63 (score 5.9)
  zwf (CKO_01113): Glucose-6-phosphate 1-dehydrogenase (EC 1.1.1.49)
Operon pckA
  Site: TCGTAAATTTCTTACAT at -258 (score 4.9)
  pckA (CKO_04825): Phosphoenolpyruvate carboxykinase [ATP] (EC 4.1.1.49)
Operon ybfA
  Site: ATGTAACTTAATTACAG at -61 (score 5.7)
  ybfA (CKO_02461): Putative exported protein
Operon hexR
  Site: TTGTAATTTTATTACAA at -311 (score 5.9)
  hexR (CKO_01111): Central carbohydrate metabolism transcription regulator HexR, RpiR family
